xylan degradation locus of Prevotella bryantii (PUL0456)
========================================================

Experimentally studied polysaccharide utilization locus (dbCAN-PUL).
Substrate: xylan
Direction: degradation
Organism: Prevotella bryantii
Genome: ADWO01000021.1,ADWO01000020.1, 1-5954,1-18196
Loci: PBR_RS03345-PBR_RS03360+PBR_RS02950-PBR_RS02990
Evidence: microarray, RNA-Seq
PMID: 20622018
CAZyme families: GH43_10,GH43_1,GH67,GH10
Paper: Transcriptomic analyses of xylan degradation by Prevotella bryantii and insights into energy acquisition by xylanolytic bacteroidetes. 20622018, J Biol Chem. 2010 Sep 24;285(39):30261-73. doi: 10.1074/jbc.M110.141788. Epub 2010 Jul 9.

Enzymatic depolymerization of lignocellulose by microbes in the bovine rumen and the human colon is critical to gut health and function within the host. Prevotella bryantii B(1)4 is a rumen bacterium that efficiently degrades soluble xylan. To identify the genes harnessed by this bacterium to degrade xylan, the transcriptomes of P. bryantii cultured on either wheat arabinoxylan or a mixture of its monosaccharide components were compared by DNA microarray and RNA sequencing approaches. The most highly induced genes formed a cluster that contained putative outer membrane proteins analogous to the starch utilization system identified in the prominent human gut symbiont Bacteroides thetaiotaomicron. The arrangement of genes in the cluster was highly conserved in other xylanolytic Bacteroidetes, suggesting that the mechanism employed by xylan utilizers in this phylum is conserved. A number of genes encoding proteins with unassigned function were also induced on wheat arabinoxylan. Among these proteins, a hypothetical protein with low similarity to glycoside hydrolases was shown to possess endoxylanase activity and subsequently assigned to glycoside hydrolase family 5. The enzyme was designated PbXyn5A. Two of the most similar proteins to PbXyn5A were hypothetical proteins from human colonic Bacteroides spp., and when expressed each protein exhibited endoxylanase activity. By using site-directed mutagenesis, we identified two amino acid residues that likely serve as the catalytic acid/base and nucleophile as in other GH5 proteins. This study therefore provides insights into capture of energy by xylanolytic Bacteroidetes and the application of their enzymes as a resource in the biofuel industry.

Genes in order:

PBR_RS03350, 2593-3966 (-): transporter, TC 2.A.1.1.55
PBR_RS03355, 4101-5009 (+): transcription factor, HTH_AraC,HTH_AraC,DBD-SUPERFAMILY + 0036286,DBD-SUPERFAMILY + 0035607
PBR_RS03360, 5298-5954 (+): transporter, TC 1.B.14.6.1
PBR_RS02950, 5955-6597 (-): RagB/SusD family nutrient uptake outer membrane protein
PBR_RS02955, 6607-9741 (-): transporter, TC 1.B.14.6.1
PBR_RS14860, 10345-11907 (-): CAZyme, GH43_10 + CBM91
PBR_RS02965, 12974-17080 (+): transcription factor, HTH_AraC,HTH_AraC,DBD-SUPERFAMILY + 0036286,DBD-SUPERFAMILY + 0035607
PBR_RS02970, 17229-18188 (-): CAZyme, GH43_1
PBR_RS02975, 18271-19380 (-): CAZyme, GH10
PBR_RS02980, 19412-20809 (-): transporter, TC 2.A.2.3.2
PBR_RS02985, 20812-21996 (-): SGNH/GDSL hydrolase family protein
PBR_RS02990, 22261-24150 (+): CAZyme, GH67